MNXR195027: reaction in the MetaNetX namespace

Reaction: 2-O-Caffeoylglycerol + 4 H(+) + CoA = caffeoyl-CoA + glycerol
Mass and charge balanced.
Compounds:
- 2-O-Caffeoylglycerol (MNXM1133052; sabiorkM:31753), C12H14O6, charge 0, SMILES O=C(/C=C/C1=CC(O)=C(O)C=C1)OC(CO)CO
- H(+) (MNXM1; mnx:PROTON), H, charge 1, SMILES [H+]
- CoA (MNXM727276; chebi:57287), C21H32N7O16P3S, charge -4, SMILES CC(C)(COP(=O)([O-])OP(=O)([O-])OC[C@H]1O[C@@H](N2C=NC3=C2N=CN=C3N)[C@H](O)[C@@H]1OP(=O)([O-])[O-])[C@@H](O)C(=O)NCCC(=O)NCCS
- caffeoyl-CoA (MNXM1369520; chebi:15518), C30H42N7O19P3S, charge 0, SMILES CC(C)(COP(=O)(O)OP(=O)(O)OC[C@H]1O[C@@H](N2C=NC3=C2N=CN=C3N)[C@H](O)[C@@H]1OP(=O)(O)O)[C@@H](O)C(=O)NCCC(=O)NCCSC(=O)C=CC1=CC=C(O)C(O)=C1
- glycerol (MNXM89612; chebi:17754), C3H8O3, charge 0, SMILES OCC(O)CO
EC numbers: 2.3.1

The same reaction in each source database:
- SABIO-RK 15612: Glycerol + Caffeoyl-CoA = Coenzyme A + 2-O-Caffeoylglycerol
